UDP-alpha-D-glucuronate(3-) (Homo sapiens): relations recorded in HumanCyc
The pairs below are inferred automatically from reactions and complexes. Any citations are for those, not for the pair itself.

UDP-alpha-D-glucuronate(3-) reacts with (-)-cotinine [PMID 12433823, 14570768]; alpha-N-Acetyl-D-glucosaminyl-(1->4)-beta-D-glucuronosyl-(1->3)-beta-D-galactosyl-(1->3)-beta-D-galactosyl-(1->4)-beta-D-xylosylproteoglycan; trans-3-hydroxycotinine [PMID 1352209, 2249376, 8301571, 14680362].